MNXR105702: Y+LAT2 Utilized transport

Reaction: Na(+) (MNXM27) [side 1] + L-homoserine (MNXM353) [side 2] + L-phenylalanine (MNXM741664) [side 1] = Na(+) (MNXM27) [side 2] + L-homoserine (MNXM353) [side 1] + L-phenylalanine (MNXM741664) [side 2]
Mass and charge balanced. Transport between compartments.
Compounds:
- Na(+) (MNXM27; chebi:29101), Na, charge 1, SMILES [Na+]
- L-homoserine (MNXM353; chebi:57476), C4H9NO3, charge 0, SMILES [NH3+][C@@H](CCO)C(=O)[O-]
- L-phenylalanine (MNXM741664; chebi:58095), C9H11NO2, charge 0, SMILES [NH3+][C@@H](CC1=CC=CC=C1)C(=O)[O-]

The same reaction in each source database:
- BiGG r1775 (Y+LAT2 Utilized transport): Sodium [cytosol] + L-Phenylalanine [cytosol] + L-Homoserine [extracellular] = L-Homoserine [cytosol] + Sodium [extracellular] + L-Phenylalanine [extracellular]
- VMH r1775: Sodium [extracellular] + L-homoserine [cytosol] + L-phenylalanine [extracellular] => Sodium [cytosol] + L-homoserine [extracellular] + L-phenylalanine [cytosol]
